MNXR133582: protein-tyrosine-phosphatase

Reaction: 3-Chlorophenyl phosphate (MNXM166146) + H2O (WATER) = 3-chlorophenol (MNXM6789) + phosphate (MNXM9)
Not balanced or not checked.
Compounds:
- 3-Chlorophenyl phosphate (MNXM166146; sabiorkM:23003)
- H2O (WATER; mnx:WATER), H2O, charge 0, SMILES [H]O[H]
- 3-chlorophenol (MNXM6789; chebi:38855), C6H5ClO, charge 0, SMILES OC1=CC(Cl)=CC=C1
- phosphate (MNXM9; chebi:43474), HO4P, charge -2, SMILES [H]OP(=O)([O-])[O-]
EC numbers: 3.1.3.48 (protein-tyrosine-phosphatase)

The same reaction in each source database:
- SABIO-RK 7960: H2O + 3-Chlorophenyl phosphate = Phosphate + 3-Chlorophenol
